Mechanisms of Mog V action on Con A-induced acute liver injury
Mogroside V Alleviates Concanavalin A-induced Acute Liver Injury by Inhibiting Inflammatory Responses and M1 Macrophage Polarization. Yuxuan Zhao, et al. Inflammation. 2026 Mar 29;49(1). PMC13172022, F8

Potential mechanisms of Mog V action on Con A-induced acute liver injury. Mog V protects mice from Con A-induced acute liver injury by inhibiting M1 macrophage activation and reducing the levels of associated inflammatory factors via modulation of the MAPK, NF-κB, and IRF5 signaling pathways, and attenuating inflammation by regulating oxidative stress

Automatic matches of the figure's words to Homo sapiens gene names (unchecked): MPO, IRF5, MOG
